# Tbxa2r, thromboxane A2 receptor (Mus musculus)

Lipid-related gene in the LIPID MAPS Proteome Database (LMP000025). Gene ID 21390. UniProt P30987.

Synonyms: TP; TXA2-R
Map Location: 10 C1 10 39.72 cM
Summary: This gene encodes a multi-pass membrane protein that functions as a G-protein coupled receptor. The encoded protein binds thromboxane A2, resulting in the aggregation of platelets and constriction of blood vessels. Alternative splicing results in multiple transcript variants for this gene. [provided by RefSeq, Mar 2013]
Function: Receptor for thromboxane A2 (TXA2), a potent stimulator of platelet aggregation. The activity of this receptor is mediated by a G-protein that activates a phosphatidylinositol-calcium second messenger system. In the kidney, the binding of TXA2 to glomerular TP receptors causes intense vasoconstriction. Activates phospholipase C and adenylyl cyclase.
Similarity: Belongs to the G-protein coupled receptor 1 family. {ECO:0000255 PROSITE-ProRule:PRU00521}.
Subcellular Location: Cell membrane; Multi-pass membrane protein.
Subunit: Interacts with RPGRIP1L. Interacts with GNB2L1/RACK1; the interaction regulates TBXA2R cell surface expression (By similarity). {ECO:0000250}.
KEGG pathways: Calcium signaling pathway; Platelet activation
GO function: thromboxane receptor activity (IDA)
GO process: inflammatory response (IMP); positive regulation of angiogenesis (IEA); positive regulation of blood pressure (IEA); positive regulation of cytosolic calcium ion concentration (IEA); positive regulation of smooth muscle contraction (IDA); positive regulation of vasoconstriction (IEA); regulation of vasoconstriction (IGI); response to drug (IEA); response to lipopolysaccharide (IMP); response to nutrient (IEA); second-messenger-mediated signaling (IDA)
GO component: acrosomal vesicle (IEA); integral component of membrane (IEA); plasma membrane (IEA)
Domains: G protein-coupled receptor, rhodopsin-like; GPCR, rhodopsin-like, 7TM; Prostanoid receptor; Thromboxane receptor